A compound

[Properties]
- Formula: C6H4Cl2O
- Exact mass: 161.9639
- Mol weight: 163.00

[Reactions]
- this compound + Oxygen + NADH + H+ <=> 2,6-Dichlorohydroquinone + NAD+ + H2O (R05448, EC 1.14.13.-)

[Pathways]
- Chlorocyclohexane and chlorobenzene degradation (map00361)
- Microbial metabolism in diverse environments (map01120)
- Degradation of aromatic compounds (map01220)

This compound is 2,6-Dichlorophenol.
KEGG compound C07096

[Cross-references]
- CAS: 87-65-0
- PubChem: 9307
- PDB-CCD: DUB[PDBj]
- NIKKAJI: J3.540H
